Target: CHEBI:166824+CHEBI:53000+HLA-DQA1+HLA-DRB5
Organism: Homo sapiens
Identifier: complex of CHEBI:166824_CHEBI:53000_P01909_Q30154

Regulation collected from pathway and interaction resources:
1. LAG3 (Lymphocyte activation gene 3 protein) inhibits CHEBI:166824+CHEBI:53000+HLA-DQA1+HLA-DRB5 [SIGNOR; PMID 35413245]